(R)-pantothenate biosynthesis in Coxiella burnetii (strain CbuG_Q212) (Coxiella burnetii (strain Q212))

Class: Cofactor biosynthesis

Sub-pathway: (R)-pantoate from 3-methyl-2-oxobutanoate
Step 1 of 2: 3-methyl-2-oxobutanoate hydroxymethyltransferase, gene panB (CbuG_1588), UniProt B6J1Q3, EC 2.1.2.11
  (6R)-5,10-methylene-5,6,7,8-tetrahydrofolate + 3-methyl-2-oxobutanoate + H2O = 2-dehydropantoate + (6S)-5,6,7,8-tetrahydrofolate [RHEA:11824]
  Cofactors: Mg(2+)
  Location: Cytoplasm
  Evidence for the pathway: by sequence model

Sub-pathway: (R)-pantothenate from (R)-pantoate and beta-alanine
Step 1 of 1: Pantothenate synthetase, gene panC (CbuG_1589), UniProt B6J1Q4, EC 6.3.2.1
  (R)-pantoate + beta-alanine + ATP = (R)-pantothenate + AMP + diphosphate + H(+) [RHEA:10912]
  Location: Cytoplasm
  Function: Catalyzes the condensation of pantoate with beta-alanine in an ATP-dependent reaction via a pantoyl-adenylate intermediate.
  Evidence for the pathway: by sequence model
